Enzyme: carboxypeptidase Taq
EC 3.4.17.19
Class: Hydrolases > Acting on peptide bonds (peptidases) > Metallocarboxypeptidases

[Reaction]
  Release of a C-terminal amino acid with broad specificity, except for -Pro

[Comment]
  A 56-kDa enzyme from Thermus aquaticus. Most active at 80_degree_ C. Type example of peptidase family M32

[Orthologs]
  carboxypeptidase Taq (K01299)

[History]
  EC 3.4.17.19 created 1996

[References]
  Lee SH et al. Purification and characterization of a thermostable carboxypeptidase (carboxypeptidase Taq) from Thermus aquaticus YT-1. Biosci Biotechnol Biochem 56:1839-44 (1992) PMID:1369078
  Lee SH et al. Carboxypeptidase Taq, a thermostable zinc enzyme, from Thermus aquaticus YT-1: molecular cloning, sequencing, and expression of the encoding gene in Escherichia coli. Biosci Biotechnol Biochem 58:1490-5 (1994) PMID:7765282
